AMOTL1 (Homo sapiens): relations recorded in Comparative Toxicogenomics Database
Gene-to-gene relations here were derived automatically, often by joining two papers through a shared chemical. They need not mean that one gene acts on the other.

AMOTL1 has its expression controlled by NOG [PMID 27188386].
AMOTL1 has its state changed by AQP7 [PMID 11972053, 32406909]; AQP9 [PMID 11972053, 19341753, 32406909]; AS3MT [PMID 28537708, 32406909]; CTSL [PMID 23968587, 32406909]; GSTO1 [PMID 16930657, 32406909]; PNP [PMID 12928150, 19248796, 32406909]; SLCO1B1 [PMID 16479312, 32406909].
AMOTL1 is affected by 17beta-estradiol [PMID 22574217]; 4,4'-sulfonyldiphenol [PMID 31601247]; FR900359 [PMID 37730182]; N(alpha)-methyl-L-tryptophan [PMID 31054353]; Nor-9-carboxy-delta9-THC [PMID 30521419]; O-methyleugenol [PMID 32234424]; Resveratrol [PMID 23750556]; aflatoxin B1 [PMID 22100608, 30157460]; all-trans-retinoic acid [PMID 23724009, 33167477]; arsenite(3-) [PMID 32406909]; bis(2-ethylhexyl) phthalate [PMID 31163220]; bisphenol A [PMID 31601247]; cadmium atom [PMID 35301059]; cadmium dichloride [PMID 25851441]; carbamazepine [PMID 25979313]; cisplatin [PMID 27392435, 27594783]; cobalt dichloride [PMID 19320972]; coumarin [PMID 35688186]; dorsomorphin [PMID 27188386]; doxorubicin [PMID 29803840, 30031762]; formaldehyde [PMID 23649840]; geldanamycin [PMID 26705709]; paracetamol [PMID 21420995]; phenylmercury acetate [PMID 26272509, 27188386]; propanal [PMID 26079696].
AMOTL1 is affected by sodium arsenite [PMID 25879800]; sulforaphane [PMID 31838189]; tebuconazole [PMID 30458266]; torcetrapib [PMID 23228038]; valproic acid [PMID 24383497, 24935251, 28001369]; verteporfin [PMID 34480788].
AMOTL1 is in a complex with G3BP1.